MNXR178905: TRANS-RXNAVI-26524.ce.brachyexp.CPD0-1049_CPD0-1049

Reaction: PMF (MNXM01) [side 1] + octyl beta-1,6-D-galactose-alpha-D-glucose (MNXM107371) [side 1] = PMF (MNXM01) [side 2] + octyl beta-1,6-D-galactose-alpha-D-glucose (MNXM107371) [side 2]
Mass and charge balanced. Transport between compartments.
Compounds:
- PMF (MNXM01; mnx:PMF), H, charge 1, SMILES [H+]
- octyl beta-1,6-D-galactose-alpha-D-glucose (MNXM107371; chebi:71631), C20H38O11, charge 0, SMILES CCCCCCCCO[C@H]1O[C@H](CO[C@@H]2O[C@@H]([C@H](O)CO)[C@H](O)[C@H]2O)[C@@H](O)[C@H](O)[C@H]1O

The same reaction in each source database:
- ModelSEED rxn29619 (TRANS-RXNAVI-26524.ce.brachyexp.CPD0-1049_CPD0-1049): H+ [outside] + Galf-beta-1,6-Glcp-alpha-octyl [outside] = H+ [inside] + Galf-beta-1,6-Glcp-alpha-octyl [inside]
